Aminosalicylic Acids
Ovis aries, Comparative Toxicogenomics Database, MeSH D000636

Aminosalicylic Acids results in decreased activity of protein:
- PTGS1 (PMID 20041722)
